SynGO synapse annotation of Atp6v1h
Organism: Mus musculus
Type: Gene Ontology causal activity model
Rationale: This annotation is part of a systematic annotation of all synaptic vesicle V-ATPases. Rationale: The luminal V-ATPase is known to be present in the membrane of synaptic vesicles where it drives the import of neurotransmitter molecules via a range of antiporter protein complexes (PMID:28383767). The mammalian V-ATPases consists of a peripheral V1 domain and an integral V0 domain that together play a role in synaptic vesicle proton loading (PMID: 16524922, 32165585). The V1 domain is known to be involved in ATP hydrolysis while the V0 domain is known to be involved in proton translocation across the synaptic vesicle membrane. The annotated paper explores the role of V-ATPase in synaptic vesicle proton loading with regards to synaptic vesicle endo/exocytosis. Figure 1B: V-ATPase tagged subunits expressed in hippocampal neurons shows a punctate fluorescent pattern and colocalises with presynaptic marker Synaptobrevin2-pHluorin (Syb2-pHl) indicating a localisation in presynaptic boutons. Figure 4A and S4: Fluorescence recovery curves of GFP-V1B2 show a decrease in ampltidue in silence conditions (0 mM Ca2+, 1 mM TTX) compared to a depolarised condition (45 mM K+). Similar profiles were observed for subunits GFP-V1A and GFP-V1H. Upon lumenal pH neutralisation (NH4Cl) and alkalinization (FCCP) conditions, fluorescence recovery of GFP-V1B2 is almost completely abolished indicating a crucial role of intravesicular pH as a regulator of V-ATPase assembly at presynaptic boutons. Figure 5A-C: A significant decrease in cumulative exocytosis amplitude is observed in the presence of SaliPhe (70% for V0c-pHl and 65% for Syb2-pHl) indicating that pharmocologically locking the assembly of V-ATPase leads to a decline in release. Figure 7E: Schematic depicts the role of V-ATPase assembly/disassembly in NT uptake coupled to the SV exo/endocytosis cycle.". Experimental description: Dissociated hippocampal cultures from postnatal day 0
Gene products: Atp6v1h

Annotated activities:
1. activity of Atp6v1h [PMID 28793259]
   part of: synaptic vesicle lumen acidification (occurs in hippocampal formation) [PMID 28793259]